Organism: Homo sapiens
Source: PhosphoSitePlus kinase-substrate dataset
Notation: residue and position, then seven residues on each side, with modifiable residues in lower case

Substrates (7):
- PDHA1 (pyruvate dehydrogenase E1 subunit alpha 1): S295 RyHGHsMsDPGVsyR in E1_dh (in vitro); S314 IQEVRSksDPIMLLk in E1_dh (in vitro)
- SRSF1 (serine and arginine rich splicing factor 1): S133 SGLPPSGsWQDLkDH in RRM_1 (in vivo)
- PROX1 (prospero homeobox 1): S79 KLLKRANsyEDAMMP (in vitro)
- STIM1 (stromal interaction molecule 1): S521 RDLtHsDsEssLHMs (in vivo and in vitro); S257 GLHRAEQsLHDLQER (in vivo and in vitro)
- POU2F1 (POU class 2 homeobox 1): S335 RFEALNLsFKNMCKL in Pou (in vivo)
- SKP2 (S-phase kinase associated protein 2): S256 QTLLSSCsRLDELNL (in vitro)
- NEDD4L (NEDD4 like E3 ubiquitin protein ligase): S795 VDLKPNGsEIMVTNE in HECT (in vivo)

Kinase: PRKAB1 (protein kinase AMP-activated non-catalytic subunit beta 1)
